Atorvastatin ADME

Organism: Homo sapiens
Source: Reactome R-HSA-9754706; GO: xenobiotic metabolic process (GO:0006805)

Atorvastatin (ATV, brand name Lipitor), is a lipid-lowering drug of the statin class of medications. It inhibits the endogenous production of cholesterol in the liver, thereby lowering abnormally high cholesterol and lipid levels, and ultimately reducing the risk of cardiovascular disease. Statins inhibit the enzyme hydroxymethylglutaryl-coenzyme A reductase (HMGCR) , which catalyzes the critical step in cholesterol biosynthesis of HMG-CoA conversion to mevalonic acid. Statins are the most commonly prescribed medication for treating abnormal lipid levels (Malhotra & Goa 2001). ATV and its hydroxy-metabolites collectively inhibit HMGCR to reduce circulating low-density lipoprotein cholesterol.
ATV is transported in the blood almost exclusively bound to plasma proteins (>98%) (Lennernas 2003), and is subject to pre‑systemic clearance at the gastrointestinal tract and to first‑pass hepatic clearance, which explains its low systemic bioavailability (~12%) (Garcia et al. 2003). Organic anion transporters OATP1B1, OATP1B3 and OATP2B1, encoded by SLCO1B1, SLCO1B3, and SLCO2B1, respectively are expressed on the sinusoidal membrane of hepatocytes and can facilitate the liver uptake of drugs such as ATV (Kalliokoski & Niemi 2009).
In hepatocytes (and to a lesser extent, the GI tract), ATV can be hydroxylated by cytochrome P450 3A4 (CYP3A4) to hydroxy-metabolites, or undergo lactonization via an unstable acyl glucuronide intermediate to ATV lactone (ATVL) mediated by UGT1A3 and 1A1. ATVL may also be hydroxylated by CYP3A4 to hydroxylactone-metabolites. The lactone metabolites are inactive against HMGCR, but can be hydrolyzed via paraoxonases (PONs) to their corresponding hydroxy acids, which are active against HMGCR. Elimination of ATV and its metabolites is principally biliary with apparently no significant enterohepatic recirculation. Half-life (t1/2) is approximately 14 h for atorvastatin and 20–30 h for its metabolites (Schachter 2005).
Evidence (PubMed): 12949632, 19785645, 20678686, 15660968, 14531725, 11693468

Parent pathway: Drug ADME

Steps in order:

Step 1: SLCO1B1,1B3,2B1-3 transport ATV from extracelluar region to cytosol
Equation: ATV [extracellular region] => ATV [cytosol]
Enzyme or catalyst: SLCO1B1,1B3,2B1-3 [plasma membrane], secondary active transmembrane transporter activity
Solute carrier organic anion transporter family members OATP1B1, OATP1B3 and OATP2B1, encoded by the SLCO1B1 (Hsiang et al. 1999), SLCO1B3 (Schwarz et al. 2011) and SLCO2B1‑3 (Knauer et al. 2013) genes, respectively, are expressed on the sinusoidal membrane of hepatocytes and can facilitate the liver uptake of atorvastatin (ATV) (review Kalliokoski & Niemi 2009). SLCO1B1 was shown to have the highest ATV uptake activity of the SLCO transporters (Vildhede et al. 2014). In a candidate-gene pharmacogenetic study, results suggested that SLCO1B1 was the best predictor for ATV pharmacokinetic variability and therefore ATV should be prescribed accordingly (Zubiaur et al. 2021).
Where:
  ATV = atorvastatin [Guide to Pharmacology:2949]
  SLCO1B1,1B3,2B1-3 = any of SLCO1B1, SLCO1B3, SLCO2B1-3
Evidence (PubMed): 19785645, 33805706, 23531488, 10601278, 24799396, 21278621
Followed by: step 6, step 12, step 9, step 2
Leads on, in another pathway, to: HMGCR dimer binds statins (in Lanosterol biosynthesis)

Step 2: UGT1A3 lactonizes ATV to ATVL
Equation: UDP-GlcA + ATV => GlcA + H+ + ATVL + UDP
Compartment: cytosol
Enzyme or catalyst: UGT1A3 [endoplasmic reticulum membrane], glucuronosyltransferase activity (EC 2.4.1.17)
The acid form of atorvastatin (ATV) can be converted to its lactone form (ATVL) primarily by UDP-glucuronosyltransferase 1A3 (UGT1A3), with small contributions from UGT1A1 and 2B7 (Prueksaritanont et al. 2002, Schirris et al. 2015). The lactonization process involves the formation of an unstable acyl glucuronide intermediate (not described here). Increased generation of ATVL due to polymorphisms in UGT1A1, 1A3, and 2B7 may be contributing factors in statin-induced myopathies (Riedmaier et al. 2010). In vitro, the lactone forms of ATV show a higher potency to induce myotoxicity in human skeletal cells than their acid counterparts (Skottheim et al. 2008, Cho et al. 2012). Carriers of less strongly expressed alleles of UGT enzymes may have decreased exposure to the suspected muscle-toxic metabolite atorvastatin lactone (Stormo et al. 2013).
Where:
  UDP-GlcA = UDP-alpha-D-glucuronate(3-)
  GlcA = D-glucopyranuronate
  ATVL = atorvastatin lactone [Guide to Pharmacology:2957]
Evidence (PubMed): 22555810, 23580084, 19794410, 11950779, 26412035, 18294823
Followed by: step 3, step 5, step 12, step 4

Step 3: CYP3A4 monooxygenates ATVL to 4-OH-ATVL
Equation: NADPH + O2 + H+ + ATVL => 4-OH-ATVL + H2O + NADP+
Compartment: cytosol
Enzyme or catalyst: CYP3A4 [endoplasmic reticulum membrane], monooxygenase activity
Atorvastatin lactone (ATVL) is hydroxylated to hydroxy-metabolites, predominantly by cytochrome P450 3A4 (CYP3A4) (Park et al. 2008). Statin lactones are metabolized to a much higher extent than their acid forms by CYP enzymes, suggesting that metabolism of the lactone is the relevant pathway for atorvastatin elimination (Jacobsen et al. 2000, Fujino et al. 2004, Filppula et al. 2021). Described here is the formation of 4-hydroxyatorvastatin lactone (4-OH-ATVL).
Where:
  4-OH-ATVL = 4-hydroxyatorvastatin lactone
Evidence (PubMed): 34045219, 18720283, 15801541, 11038166
Followed by: step 11

Step 4: CYP3A4 monooxygenates ATVL to 2-OH-ATVL
Equation: NADPH + O2 + H+ + ATVL => 2-OH-ATVL + H2O + NADP+
Compartment: cytosol
Enzyme or catalyst: CYP3A4 [endoplasmic reticulum membrane], monooxygenase activity
Atorvastatin lactone (ATVL) is hydroxylated to hydroxy-metabolites, predominantly by cytochrome P450 3A4 (CYP3A4) (Park et al. 2008). Statin lactones are metabolized to a much higher extent than their acid forms by CYP enzymes, suggesting that metabolism of the lactone is the relevant pathway for atorvastatin elimination (Jacobsen et al. 2000, Fujino et al. 2004, Filppula et al. 2021). Described here is the formation of 2-hydroxyatorvastatin lactone (2-OH-ATVL).
Where:
  2-OH-ATVL = 2-hydroxyatorvastatin lactone
Evidence (PubMed): 34045219, 18720283, 15801541, 11038166
Followed by: step 8

Step 5: PON1,3 hydrolyse ATVL to ATV
Equation: H2O + ATVL => ATV + H+
Compartment: cytosol
Enzyme or catalyst: PON1,3:2xCa2+ dimers [endoplasmic reticulum membrane], acyl-L-homoserine-lactone lactonohydrolase activity (EC 3.1.1.81)
Serum paraoxonase/arylesterase 1 and Serum paraoxonase/lactonase 3 (PON1 and PON3 respectively) were identified as the major enzymes involved in the hydrolysis of atorvastatin-lactone (ATVL) to atorvastatin (ATV) in human liver (Riedmaier et al. 2011). They are predominantly associated with the ER membrane (Gonzalvo et al. 1998, Riedmaier et al. 2011). It is very likely that these two enzymes also convert the corresponding hydroxyl-metabolites.
Where:
  PON1,3:2xCa2+ dimers = any of PON1:2xCa2+ dimer, PON3:2xCa2+ dimer
  PON1:2xCa2+ dimer = complex of 2 PON1, 4 Ca2+
  PON3:2xCa2+ dimer = complex of 2 PON3, 4 Ca2+
Evidence (PubMed): 21852972, 9414488

Step 6: CYP3A4 monooxygenates ATV to 2-OH-ATV
Equation: NADPH + ATV + O2 + H+ => 2-OH-ATV + H2O + NADP+
Compartment: cytosol
Enzyme or catalyst: CYP3A4 [endoplasmic reticulum membrane], monooxygenase activity
Atorvastatin (ATV) is hydroxylated to hydroxy-metabolites, predominantly by cytochrome P450 3A4 (CYP3A4) (Fujino et al. 2004, Park et al. 2008). Here, ATV hydroxylation to 2-hydroxyatorvastatin (2-OH-ATV, aka ortho-hydroxyatorvastatin) is described.
Where:
  2-OH-ATV = o-hydroxyatorvastatin [Guide to Pharmacology:6705]
Evidence (PubMed): 18720283, 15801541
Followed by: step 7

Step 7: UGT1A3 lactonizes 2-OH-ATV to 2-OH-ATVL
Equation: UDP-GlcA + 2-OH-ATV => GlcA + 2-OH-ATVL + H+ + UDP
Compartment: cytosol
Enzyme or catalyst: UGT1A3 [endoplasmic reticulum membrane], glucuronosyltransferase activity (EC 2.4.1.17)
The acid form of 2-hydroxyatorvastatin (2-OH-ATV) can be converted to its lactone form (2-OH-ATVL) primarily by UDP-glucuronosyltransferase 1A3 (UGT1A3), with small contributions from UGT1A1 and 2B7 (Prueksaritanont et al. 2002, Schirris et al. 2015). The lactonization process involves the formation of an unstable acyl glucuronide intermediate (not described here). Increased generation of ATVL due to polymorphisms in UGT1A1, 1A3, and 2B7 may be contributing factors in statin-induced myopathies (Riedmaier et al. 2010). In vitro, the lactone forms of ATV show a higher potency to induce myotoxicity in human skeletal cells than their acid counterparts (Skottheim et al. 2008, Cho et al. 2012). Carriers of less strongly expressed alleles of UGT enzymes may have decreased exposure to the suspected muscle-toxic metabolite atorvastatin lactone (Stormo et al. 2013).
Evidence (PubMed): 22555810, 23580084, 19794410, 11950779, 26412035, 18294823
Followed by: step 12, step 8

Step 8: PON1,3 hydrolyse 2-OH-ATVL to 2-OH-ATV
Equation: 2-OH-ATVL + H2O => 2-OH-ATV + H+
Compartment: cytosol
Enzyme or catalyst: PON1,3:2xCa2+ dimers [endoplasmic reticulum membrane], acyl-L-homoserine-lactone lactonohydrolase activity (EC 3.1.1.81)
Serum paraoxonase/arylesterase 1 and Serum paraoxonase/lactonase 3 (PON1 and PON3 respectively) were identified as the major enzymes involved in the hydrolysis of atorvastatin-lactone (ATVL) to atorvastatin (ATV) in human liver (Riedmaier et al. 2011). They are predominantly associated with the ER membrane (Gonzalvo et al. 1998, Riedmaier et al. 2011). It is very likely that these two enzymes also convert the corresponding 2-hydroxyl-metabolite.
Evidence (PubMed): 21852972, 9414488

Step 9: CYP3A4 monooxygenates ATV to 4-OH-ATV
Equation: NADPH + ATV + O2 + H+ => 4-OH-ATV + H2O + NADP+
Compartment: cytosol
Enzyme or catalyst: CYP3A4 [endoplasmic reticulum membrane], monooxygenase activity
Atorvastatin (ATV) is hydroxylated to hydroxy-metabolites, predominantly by cytochrome P450 3A4 (CYP3A4) (Fujino et al. 2004, Park et al. 2008). Here, ATV hydroxylation to 4-hydroxyatorvastatin (4-OH-ATV, aka para-hydroxyatorvastatin) is described.
Where:
  4-OH-ATV = p-hydroxyatorvastatin [Guide to Pharmacology:7359]
Evidence (PubMed): 18720283, 15801541
Followed by: step 10

Step 10: UGT1A3 lactonizes 4-OH-ATV to 4-OH-ATVL
Equation: UDP-GlcA + 4-OH-ATV => GlcA + 4-OH-ATVL + H+ + UDP
Compartment: cytosol
Enzyme or catalyst: UGT1A3 [endoplasmic reticulum membrane], glucuronosyltransferase activity (EC 2.4.1.17)
The acid form of 4-hydroxyatorvastatin (4-OH-ATV) can be converted to its lactone form (4-OH-ATVL) primarily by UDP-glucuronosyltransferase 1A3 (UGT1A3), with small contributions from UGT1A1 and 2B7 (Prueksaritanont et al. 2002, Schirris et al. 2015). The lactonization process involves the formation of an unstable acyl glucuronide intermediate (not described here). Increased generation of ATVL due to polymorphisms in UGT1A1, 1A3, and 2B7 may be contributing factors in statin-induced myopathies (Riedmaier et al. 2010). In vitro, the lactone forms of ATV show a higher potency to induce myotoxicity in human skeletal cells than their acid counterparts (Skottheim et al. 2008, Cho et al. 2012). Carriers of less strongly expressed alleles of UGT enzymes may have decreased exposure to the suspected muscle-toxic metabolite atorvastatin lactone (Stormo et al. 2013).
Evidence (PubMed): 22555810, 23580084, 19794410, 11950779, 26412035, 18294823
Followed by: step 11, step 12

Step 11: PON1,3 hydrolyse 4-OH-ATVL to 4-OH-ATV
Equation: 4-OH-ATVL + H2O => 4-OH-ATV + H+
Compartment: cytosol
Enzyme or catalyst: PON1,3:2xCa2+ dimers [endoplasmic reticulum membrane], acyl-L-homoserine-lactone lactonohydrolase activity (EC 3.1.1.81)
Serum paraoxonase/arylesterase 1 and Serum paraoxonase/lactonase 3 (PON1 and PON3 respectively) were identified as the major enzymes involved in the hydrolysis of atorvastatin-lactone (ATVL) to atorvastatin (ATV) in human liver (Riedmaier et al. 2011). They are predominantly associated with the ER membrane (Gonzalvo et al. 1998, Riedmaier et al. 2011). It is very likely that these two enzymes also convert the corresponding 4-hydroxyl-metabolite.
Evidence (PubMed): 21852972, 9414488

Step 12: MRPs transport ATV and its metabolites into bile
Equation: ATVs [cytosol] => ATVs [extracellular region]
Enzyme or catalyst: ABCB1,ABCC2 [plasma membrane], ABC-type xenobiotic transporter activity (EC 7.6.2.2)
ATP-binding cassette sub-family C member 2 (ABCC2, aka MRP2) (Ellis et al. 2013) and ATP-dependent translocase ABCB1 (ABCB1, aka P-glycoprotein 1) (Hochman et al. 2004) mediate the efflux of atorvastatin (ATV) and its lactone intermediates into bile.
Where:
  ATVs = any of 2-OH-ATVL, 4-OH-ATVL, ATV, ATVL
  ABCB1,ABCC2 = any of ABCB1, ABCC2
Evidence (PubMed): 23562342, 15497697

Members (9): ABCB1, ABCC2, CYP3A4, PON1, PON3, SLCO1B1, SLCO1B3, SLCO2B1, UGT1A3